Reaction: 3-Hydroxyaminophenol <-> Aminohydroquinone (SABIO-RK)
Pathways: Aminobenzoate degradation; Microbial metabolism in diverse environments
KEGG Reaction: R06988